Text mining of the figure suggests these Homo sapiens genes: MTHFR, HLA-DRB1, CBS

Caption: The one carbon cycle. Importance of group B vitamins and Zinc in Homocysteine recycling. Homocysteine can be recycled using three pathways; however the only one strongly expressed in the human oocyte is the MS pathway. The betaine-dimethyl glycine pathway is weakly expressed and the CBS pathway is totally absent during the pre-genomic activation period. SAH S-Adenosyl Homocysteine; SAM S-Adenosyl Methionine; THF tetrahydrofolate, CBS cystathionine beta synthase; MS Methionine synthase; MTHFR Methyltetrahydrofolate reductase Zn Zinc
Paper: New insights into human pre-implantation metabolism in vivo and in vitro. Yves Ménézo, et al. J Assist Reprod Genet. 2013 Mar;30(3):293-303. PMC3607680, F3
Pathway figure: The one carbon cycle
